The 4-Toluene Sulfonate Uptake Permease (TSUP) Family (TC 2.A.102)

Transporter Classification Database family. Class 2: Electrochemical Potential-driven Transporters; subclass 2.A: Porters (uniporters, symporters, antiporters). Superfamily: Transporter-Opsin-G protein-coupled receptor (TOG) Superfamily.

The TSUP family is also referred to as the TauE/SafE/YfcA/DUF81/COG0730 Family. Although its members have not been rigorously characterized, evidence is available that at least some members function in the transport of sulfur containing organic compounds. These include sulfolactate which may be exported by the TauE protein of Cupriavidus necator (Weinitschke et al. 2007; Mayer et al. 2012) and sulfoacetate which may be exported by the SafE1 protein of Neptuniibacter caesariensis (Krejcík et al. 2008). Another member of the TSUP family, TsaS of Comamonas testosteroni, has been reported to function in the uptake of 4-toluene sulfonate (Mampel et al. 2004). None of these functional assignments can be considered to be certain. The TSUP family has been characterized using bioinformatic approaches. Shlykov et al. 2012; showed that prokaryotic members of the family outnumber the eukaryotic members substantially, and in prokaryotes, but not eukaryotes, extensive lateral gene transfer occurred during family evolution. Despite unequal representation, homologues from the three taxonomic domains of life share well-conserved motifs. A prototypical eight TMS topology apparently arose by intragenic duplication of a four transmembrane segment (TMS) unit. Possibly, a two TMS α-helical hairpin structure was the precursor of the 4 TMS repeat unit. Genome context analyses confirmed the proposal of a sulfur-based compound transport role for many TSUP homologues, but functional outliers appear to be prevalent as well (Shlykov et al. 2012). The TSUP is an established member of the Transporter/Opsin/G protein-coupled receptor (TOG) superfamily (Yee et al. 2013).